Organism: Chlamydia pneumoniae (Chlamydophila pneumoniae)

Member: Ribulose-phosphate 3-epimerase, gene rpe (CPn_0185), UniProt Q9Z8Z9, EC 5.1.3.1
  D-ribulose 5-phosphate = D-xylulose 5-phosphate [RHEA:13677]
  Cofactors: a divalent metal cation
  Evidence for the pathway: by sequence model

Pathway: Carbohydrate degradation in Chlamydia pneumoniae (Chlamydophila pneumoniae).
